acetyl-aspartyl-glutamyl-valyl-aspartal
Cavia, Comparative Toxicogenomics Database, MeSH C099158

Interactions in context:
- acetyl-aspartyl-glutamyl-valyl-aspartal inhibits the reaction [Clodronic Acid results in increased activity of CASP3 protein] (PMID 23377347)
